Curated chemical-gene interactions, Comparative Toxicogenomics Database (part 4 of 4)
Organism: Mus musculus

- Rimonabant inhibits the reaction [the compound results in decreased memory] (PMID 30610611)
- SCH 442416 inhibits the reaction [Cannabidiol inhibits the reaction [the compound results in decreased memory]] (PMID 30610611)
- the compound inhibits the reaction [Glutamic Acid results in increased mitochondrial depolarization], in Fetus, Mesencephalon, Cells, Cultured, Mitochondria (PMID 27654887)
- the compound inhibits the reaction [enterotoxin B, staphylococcal results in increased mononuclear cell migration], in Lung (PMID 32612530)
- AM 251 inhibits the reaction [the compound promotes the reaction [Ethanol affects motor behavior]] (PMID 33068620)
- the compound promotes the reaction [Ethanol affects motor behavior] (PMID 33068620)
- the compound affects multicellular organismal homeostasis, in Body Regions (PMID 27449567)
- the compound results in decreased multicellular organismal movement, in Body Regions (PMID 27449567)
- the compound results in increased multicellular organismal response to stress, in Tail (PMID 27449567)
- the compound results in increased myelination, in White Matter (PMID 32956517)
- the compound results in increased myelination, in Cerebellum, Oligodendroglia (PMID 32956517)
- Rimonabant inhibits the reaction [the compound results in increased myelination], in White Matter (PMID 32956517)
- SR 144528 inhibits the reaction [the compound results in increased myelination], in White Matter (PMID 32956517)
- temsirolimus inhibits the reaction [the compound results in increased myelination], in White Matter (PMID 32956517)
- the compound results in increased necrotic cell death, in Neural Stem Cells, Cells, Cultured (PMID 36529297)
- the compound results in increased negative regulation of angiogenesis, in Placenta, Blood Vessels (PMID 29307655)
- 1-(3,4-dihydro-6,7-dimethoxy-2(1H)-isoquinolinyl)-3,3-dimethyl-2-((4-pyridinylmethyl)amino)-1-butanone inhibits the reaction [the compound results in increased negative regulation of behavioral fear response] (PMID 26799708)
- the compound results in increased negative regulation of behavioral fear response (PMID 26799708)
- HCRT gene mutant form inhibits the reaction [the compound results in increased negative regulation of behavioral fear response] (PMID 26799708)
- ATG5 protein promotes the reaction [the compound results in increased negative regulation of cell population proliferation], in Embryo, Mammalian, Fibroblasts, Cell Line, Transformed (PMID 27635674)
- the compound results in increased negative regulation of cell population proliferation, in Embryo, Mammalian, Fibroblasts, Cell Line, Transformed (PMID 27635674)
- the compound results in increased negative regulation of cell population proliferation, in Bone Marrow, Mesenchymal Stem Cells (PMID 26824325)
- the compound results in increased negative regulation of cellular metabolic process, in Bone Marrow, Mesenchymal Stem Cells (PMID 26824325)
- CNR1 protein promotes the reaction [the compound results in decreased negative regulation of cellular respiration], in Myocardium, Mitochondria (PMID 27826249)
- the compound results in decreased negative regulation of cellular respiration, in Myocardium, Mitochondria (PMID 27826249)
- the compound deficiency results in increased negative regulation of feeding behavior (PMID 27126842)
- the compound results in increased negative regulation of feeding behavior (PMID 26633823)
- the compound results in increased negative regulation of glutamate secretion, neurotransmission, in CA1 Region, Hippocampal (PMID 26732435)
- the compound results in increased negative regulation of iron ion import across plasma membrane, in HEK293 Cells (PMID 27681840)
- the compound results in increased negative regulation of locomotion involved in locomotory behavior (PMID 26799708, 26875756)
- the compound results in increased negative regulation of locomotion involved in locomotory behavior, in Body Regions (PMID 26361728)
- the compound results in increased negative regulation of long-term synaptic potentiation, in Hippocampus (PMID 26732435)
- the compound results in increased negative regulation of neuron projection development, in Pyramidal Tracts (PMID 26460022)
- the compound results in increased negative regulation of ovarian follicle development, in Ovarian Follicle (PMID 36912754)
- ATG5 protein promotes the reaction [[the compound results in increased positive regulation of lysosomal membrane permeability] which results in increased negative regulation of protein localization to lysosome], in Embryo, Mammalian, Fibroblasts, Cell Line, Transformed, Lysosomes (PMID 27635674)
- ATG5 protein promotes the reaction [[[the compound results in increased positive regulation of lysosomal membrane permeability] which results in increased negative regulation of protein localization to lysosome] which affects the localization of CTSB protein], in Embryo, Mammalian, Fibroblasts, Cell Line, Transformed, Lysosomes (PMID 27635674)
- ATG7 protein promotes the reaction [the compound results in increased negative regulation of protein localization to lysosome], in Embryo, Mammalian, Fibroblasts, Cell Line, Transformed (PMID 27635674)
- ATG7 protein promotes the reaction [[the compound results in increased negative regulation of protein localization to lysosome] which affects the localization of CTSB protein], in Embryo, Mammalian, Fibroblasts, Cell Line, Transformed (PMID 27635674)
- ATG7 protein promotes the reaction [[the compound results in increased negative regulation of protein localization to lysosome] which affects the localization of CTSL protein], in Embryo, Mammalian, Fibroblasts, Cell Line, Transformed (PMID 27635674)
- [the compound results in increased positive regulation of lysosomal membrane permeability] which results in increased negative regulation of protein localization to lysosome, in Embryo, Mammalian, Fibroblasts, Cell Line, Transformed (PMID 27635674)
- [[the compound results in increased positive regulation of lysosomal membrane permeability] which results in increased negative regulation of protein localization to lysosome] which affects the localization of CTSB protein, in Embryo, Mammalian, Fibroblasts, Cell Line, Transformed (PMID 27635674)
- [[the compound results in increased positive regulation of lysosomal membrane permeability] which results in increased negative regulation of protein localization to lysosome] which affects the localization of CTSL protein, in Embryo, Mammalian, Fibroblasts, Cell Line, Transformed (PMID 27635674)
- the compound results in increased negative regulation of response to drug, in Urine (PMID 27231154)
- the compound results in increased negative regulation of response to drug, in Tail (PMID 27231154)
- [the compound results in increased negative regulation of response to drug] inhibits the reaction [3,4-Dichloro-N-methyl-N-(2-(1-pyrrolidinyl)-cyclohexyl)-benzeneacetamide, (trans)-Isomer results in increased positive regulation of urine volume], in Urine (PMID 27231154)
- [the compound results in increased negative regulation of response to drug] inhibits the reaction [9-(hydroxymethyl)-3-(1-adamantyl)hexahydrocannabinol results in increased positive regulation of urine volume], in Urine (PMID 27231154)
- [the compound results in increased negative regulation of response to drug] inhibits the reaction [the compound results in increased positive regulation of urine volume], in Urine (PMID 27231154)
- [[the compound results in increased signal release] which results in increased secretion of Biological Factors] which results in increased negative regulation of sensory perception of pain, in Foot (PMID 26824325)
- the compound results in increased negative regulation of transcription by RNA polymerase II, in Brain (PMID 30077641)
- [the compound results in increased negative regulation of transcription by RNA polymerase II] which results in decreased expression of CNR1 mRNA, in Brain (PMID 30077641)
- the compound affects neuronal signal transduction, in Nucleus Accumbens (PMID 32095523)
- FAAH protein polymorphism affects the reaction [the compound affects neuronal signal transduction], in Nucleus Accumbens (PMID 32095523)
- the compound inhibits the reaction [Glutamic Acid results in decreased neuron death], in Fetus, Mesencephalon, Dopaminergic Neurons, Cells, Cultured (PMID 27654887)
- Rimonabant inhibits the reaction [the compound inhibits the reaction [Glutamic Acid results in decreased neuron death]], in Fetus, Mesencephalon, Dopaminergic Neurons, Cells, Cultured (PMID 27654887)
- the compound results in decreased neuron development, in Hippocampus (PMID 36529297)
- the compound results in increased neuron differentiation, in Embryonic Stem Cells (PMID 33168583)
- the compound inhibits the reaction [Glutamic Acid results in decreased neuron projection development], in Fetus, Mesencephalon, Dopaminergic Neurons, Cells, Cultured (PMID 27654887)
- the compound affects nitric oxide metabolic process, in Retina (PMID 31680560)
- [the compound affects nitric oxide metabolic process] which results in increased abundance of Nitric Oxide, in Retina (PMID 31680560)
- the compound results in increased oligodendrocyte differentiation, in Cerebellum, White Matter, Oligodendroglia (PMID 32956517)
- the compound results in increased oligodendrocyte differentiation, in Corpus Callosum, Oligodendroglia (PMID 32956517)
- Rimonabant inhibits the reaction [the compound results in increased oligodendrocyte differentiation], in Corpus Callosum, Oligodendroglia (PMID 32956517)
- SR 144528 inhibits the reaction [the compound results in increased oligodendrocyte differentiation], in Corpus Callosum, Oligodendroglia (PMID 32956517)
- temsirolimus inhibits the reaction [the compound results in increased oligodendrocyte differentiation], in Corpus Callosum, Oligodendroglia (PMID 32956517)
- the compound affects placenta development, in Placenta (PMID 28578322)
- [aloxistatin co-treated with pepstatin] inhibits the reaction [the compound results in increased positive regulation of autophagy], in Embryo, Mammalian, Fibroblasts, Cell Line, Transformed (PMID 27635674)
- the compound results in increased positive regulation of autophagy, in Embryo, Mammalian, Fibroblasts, Cell Line, Transformed (PMID 27635674)
- 1-(3,4-dihydro-6,7-dimethoxy-2(1H)-isoquinolinyl)-3,3-dimethyl-2-((4-pyridinylmethyl)amino)-1-butanone inhibits the reaction [the compound results in decreased positive regulation of behavioral fear response] (PMID 26799708)
- the compound results in decreased positive regulation of behavioral fear response (PMID 26799708)
- the compound results in increased positive regulation of behavioral fear response (PMID 30115766)
- HCRT gene mutant form inhibits the reaction [the compound results in decreased positive regulation of behavioral fear response] (PMID 26799708)
- [the compound co-treated with Rimonabant] results in increased positive regulation of corticosterone secretion, in Plasma (PMID 30071445)
- the compound results in increased positive regulation of gene expression, in Brain (PMID 28272498)
- CNR1 gene mutant form inhibits the reaction [the compound results in increased positive regulation of GTP binding], in Cerebellum, Microsomes (PMID 27535976)
- the compound inhibits the reaction [1-pentyl-3-(1-naphthoyl)indole results in increased positive regulation of GTP binding], in Hypothalamus (PMID 26361728)
- the compound results in increased positive regulation of GTP binding, in Cerebellum, Microsomes (PMID 27535976)
- the compound results in increased positive regulation of GTP binding, in Spinal Cord, Microsomes (PMID 27535976)
- the compound inhibits the reaction [Antigens results in increased positive regulation of inflammatory response to antigenic stimulus], in Foot (PMID 27038180)
- the compound inhibits the reaction [Antigens results in increased positive regulation of inflammatory response to antigenic stimulus], in Knee, Lymph Nodes (PMID 27038180)
- [the compound inhibits the reaction [Antigens results in increased positive regulation of inflammatory response to antigenic stimulus]] which results in decreased expression of IFNG protein, in Knee, Lymph Nodes (PMID 27038180)
- [the compound inhibits the reaction [Antigens results in increased positive regulation of inflammatory response to antigenic stimulus]] which results in decreased expression of IL17A protein, in Knee, Lymph Nodes (PMID 27038180)
- [the compound inhibits the reaction [Antigens results in increased positive regulation of inflammatory response to antigenic stimulus]] which results in decreased expression of IRF4 mRNA, in Knee, Lymph Nodes (PMID 27038180)
- [the compound inhibits the reaction [Antigens results in increased positive regulation of inflammatory response to antigenic stimulus]] which results in decreased expression of NFKB1 mRNA, in Knee, Lymph Nodes (PMID 27038180)
- [the compound inhibits the reaction [Antigens results in increased positive regulation of inflammatory response to antigenic stimulus]] which results in decreased expression of RORC mRNA, in Knee, Lymph Nodes (PMID 27038180)
- [the compound inhibits the reaction [Antigens results in increased positive regulation of inflammatory response to antigenic stimulus]] which results in decreased expression of TBX21 mRNA, in Knee, Lymph Nodes (PMID 27038180)
- the compound inhibits the reaction [Antigens results in increased positive regulation of lymphocyte chemotaxis], in Foot (PMID 27038180)
- the compound inhibits the reaction [Antigens results in increased positive regulation of lymphocyte proliferation], in Knee, Lymph Nodes, Lymphocytes (PMID 27038180)
- [the compound inhibits the reaction [Antigens results in increased positive regulation of lymphocyte proliferation]] which results in increased expression of PTEN mRNA, in Knee, Lymph Nodes, Lymphocytes (PMID 27038180)
- ATG5 protein promotes the reaction [the compound results in increased positive regulation of lysosomal membrane permeability], in Embryo, Mammalian, Fibroblasts, Cell Line, Transformed, Lysosomes (PMID 27635674)
- the compound results in increased positive regulation of lysosomal membrane permeability, in Embryo, Mammalian, Fibroblasts, Cell Line, Transformed (PMID 27635674)
- the compound inhibits the reaction [APP protein modified form results in increased positive regulation of microglial cell activation], in Microglia, Cell Line (PMID 26819091)
- ATG5 protein promotes the reaction [the compound results in increased positive regulation of protein targeting to vacuole involved in autophagy], in Embryo, Mammalian, Fibroblasts, Cell Line, Transformed, Autophagosomes (PMID 27635674)
- ATG5 protein promotes the reaction [[the compound results in increased positive regulation of protein targeting to vacuole involved in autophagy] which affects the localization of CERT1 protein], in Embryo, Mammalian, Fibroblasts, Cell Line, Transformed, Autophagosomes (PMID 27635674)
- the compound results in increased positive regulation of protein targeting to vacuole involved in autophagy, in Embryo, Mammalian, Fibroblasts, Cell Line, Transformed, Autophagosomes (PMID 27635674)
- [the compound results in increased positive regulation of protein targeting to vacuole involved in autophagy] which affects the localization of CERT1 protein, in Embryo, Mammalian, Fibroblasts, Cell Line, Transformed, Autophagosomes (PMID 27635674)
- the compound results in decreased positive regulation of response to external stimulus, in Body Regions (PMID 27449567)
- the compound inhibits the reaction [Antigens results in increased positive regulation of T cell activation], in Knee, Lymph Nodes, T-Lymphocytes (PMID 27038180)
- the compound inhibits the reaction [enterotoxin B, staphylococcal results in increased positive regulation of T cell proliferation], in Lymph Nodes, CD4-Positive T-Lymphocytes (PMID 27268054)
- SR 144528 inhibits the reaction [the compound inhibits the reaction [enterotoxin B, staphylococcal results in increased positive regulation of T cell proliferation]], in Lymph Nodes, CD4-Positive T-Lymphocytes (PMID 27268054)
- the compound inhibits the reaction [Antigens results in increased positive regulation of T-helper 17 cell lineage commitment], in Knee, Lymph Nodes, T-Lymphocytes, Helper-Inducer (PMID 27038180)
- the compound results in increased positive regulation of urine volume, in Urine (PMID 27231154)
- the compound inhibits the reaction [Risperidone results in increased prepulse inhibition] (PMID 28272498)
- the compound promotes the reaction [4-iodo-2,5-dimethoxyphenylisopropylamine results in decreased prepulse inhibition] (PMID 29748632)
- Sirolimus inhibits the reaction [the compound promotes the reaction [4-iodo-2,5-dimethoxyphenylisopropylamine results in decreased prepulse inhibition]] (PMID 29748632)
- the compound results in decreased psychomotor behavior (PMID 32923660)
- the compound results in decreased reflex, in Ear (PMID 28597570)
- the compound affects regulation of mechanosensory behavior, in Body Regions (PMID 27449567)
- [the compound co-treated with enterotoxin B, staphylococcal] affects regulation of mitochondrial membrane potential, in Lung, Leukocytes, Mononuclear, Mitochondrial Membranes (PMID 32872332)
- [the compound co-treated with enterotoxin B, staphylococcal] affects regulation of mitochondrial membrane potential, in T-Lymphocytes, Cells, Cultured, Mitochondrial Membranes (PMID 32872332)
- the compound affects regulation of neuronal action potential, in Embryonic Stem Cells, Neurons (PMID 33168583)
- [Mianserin affects regulation of response to drug] which affects the susceptibility to the compound, in Body Regions (PMID 27449567)
- the compound results in decreased response to environmental enrichment (PMID 28648819)
- [Phencyclidine co-treated with the compound] results in decreased response to environmental enrichment (PMID 28648819)
- the compound analog results in decreased response to heat, in Foot (PMID 31891265)
- the compound results in decreased response to heat, in Tail (PMID 28087785, 28592614)
- the compound results in increased response to organic substance, in Body Regions (PMID 26361728)
- [the compound results in increased response to organic substance] inhibits the reaction [1-pentyl-3-(1-naphthoyl)indole results in decreased temperature homeostasis], in Body Regions (PMID 26361728)
- [the compound results in increased response to organic substance] inhibits the reaction [the compound results in decreased temperature homeostasis], in Body Regions (PMID 26361728)
- [the compound results in increased response to organic substance] inhibits the reaction [JWH-073 results in decreased temperature homeostasis], in Body Regions (PMID 26361728)
- the compound results in decreased response to risperidone, in Brain (PMID 28272498)
- alpha-conotoxin BuIA, Conus bullatus inhibits the reaction [[Rimonabant affects response to xenobiotic stimulus] which affects the susceptibility to the compound] (PMID 30378732)
- CHRNA5 protein affects the reaction [[Rimonabant affects response to xenobiotic stimulus] which affects the susceptibility to the compound] (PMID 30378732)
- CHRNA6 protein affects the reaction [[Rimonabant affects response to xenobiotic stimulus] which affects the susceptibility to the compound] (PMID 30378732)
- conotoxin AuIB inhibits the reaction [[Rimonabant affects response to xenobiotic stimulus] which affects the susceptibility to the compound] (PMID 30378732)
- the compound results in increased response to xenobiotic stimulus, in Body Regions (PMID 26460022)
- [the compound results in increased response to xenobiotic stimulus] which results in increased susceptibility to Pentylenetetrazole, in Body Regions (PMID 26460022)
- larazotide acetate inhibits the reaction [[Rimonabant affects response to xenobiotic stimulus] which affects the susceptibility to the compound] (PMID 30378732)
- [Rimonabant affects response to xenobiotic stimulus] which affects the susceptibility to the compound (PMID 30378732)
- the compound results in increased Rho-dependent protein serine/threonine kinase activity, in Brain (PMID 29158718)
- the compound affects roof of mouth development, in Fetus, Palate (PMID 31690747)
- [Cannabidiol co-treated with the compound] affects the reaction [Ethanol affects sensitization] (PMID 29084627)
- the compound affects the reaction [Ethanol affects sensitization] (PMID 29084627)
- AM6538 inhibits the reaction [the compound results in decreased sensory perception of pain], in Tail (PMID 29311110)
- the compound results in decreased sensory perception of pain, in Tail (PMID 29311110)
- the compound affects sensory perception of sound (PMID 31610187)
- the compound results in decreased sensory perception of sound (PMID 27527584)
- the compound affects sensory perception of touch, in Ear Auricle (PMID 31610187)
- Antipsychotic Agents inhibits the reaction [the compound results in decreased sensory processing] (PMID 28220044)
- the compound results in decreased sensory processing (PMID 28220044)
- Pregnenolone inhibits the reaction [the compound results in decreased sensory processing] (PMID 28220044)
- [the compound co-treated with enterotoxin B, staphylococcal] affects short-chain fatty acid metabolic process, in Colon (PMID 32754917)
- [[the compound co-treated with enterotoxin B, staphylococcal] affects short-chain fatty acid metabolic process] which affects the abundance of Acetic Acid, in Colon (PMID 32754917)
- [[the compound co-treated with enterotoxin B, staphylococcal] affects short-chain fatty acid metabolic process] which affects the abundance of Butyric Acid, in Colon (PMID 32754917)
- [[the compound co-treated with enterotoxin B, staphylococcal] affects short-chain fatty acid metabolic process] which affects the abundance of propionic acid, in Colon (PMID 32754917)
- [DISC1 protein affects the susceptibility to the compound] which results in decreased short-term synaptic potentiation, in Hippocampus (PMID 28402427)
- the compound results in increased signal release, in Bone Marrow, Mesenchymal Stem Cells (PMID 26824325)
- [the compound results in increased signal release] which results in increased secretion of Biological Factors, in Bone Marrow, Mesenchymal Stem Cells (PMID 26824325)
- [[the compound results in increased signal release] which results in increased secretion of Biological Factors] inhibits the reaction [Lipopolysaccharides results in increased expression of and results in increased secretion of CXCL8 protein], in Microglia, Cells, Cultured (PMID 26824325)
- [[the compound results in increased signal release] which results in increased secretion of Biological Factors] inhibits the reaction [Lipopolysaccharides results in increased expression of and results in increased secretion of IL1B protein], in Microglia, Cells, Cultured (PMID 26824325)
- [[the compound results in increased signal release] which results in increased secretion of Biological Factors] inhibits the reaction [Lipopolysaccharides results in increased expression of and results in increased secretion of IL6 protein], in Microglia, Cells, Cultured (PMID 26824325)
- [[the compound results in increased signal release] which results in increased secretion of Biological Factors] inhibits the reaction [Lipopolysaccharides results in increased expression of and results in increased secretion of TNF protein], in Microglia, Cells, Cultured (PMID 26824325)
- [[the compound results in increased signal release] which results in increased secretion of Biological Factors] promotes the reaction [Lipopolysaccharides results in increased expression of and results in increased secretion of IL10 protein], in Microglia, Cells, Cultured (PMID 26824325)
- [[the compound results in increased signal release] which results in increased secretion of Biological Factors] which results in decreased expression of IL1B mRNA, in Sciatic Nerve (PMID 26824325)
- [[the compound results in increased signal release] which results in increased secretion of Biological Factors] which results in decreased expression of IL1B protein, in Sciatic Nerve (PMID 26824325)
- [[the compound results in increased signal release] which results in increased secretion of Biological Factors] which results in decreased expression of IL6 mRNA, in Sciatic Nerve (PMID 26824325)
- [[the compound results in increased signal release] which results in increased secretion of Biological Factors] which results in decreased expression of IL6 protein, in Sciatic Nerve (PMID 26824325)
- [[the compound results in increased signal release] which results in increased secretion of Biological Factors] which results in decreased expression of TNF mRNA, in Sciatic Nerve (PMID 26824325)
- [[the compound results in increased signal release] which results in increased secretion of Biological Factors] which results in decreased expression of TNF protein, in Sciatic Nerve (PMID 26824325)
- AM 251 inhibits the reaction [the compound promotes the reaction [Pentobarbital results in increased sleep]] (PMID 30636988)
- the compound promotes the reaction [Pentobarbital results in increased sleep] (PMID 30636988)
- Rimonabant inhibits the reaction [the compound promotes the reaction [Pentobarbital results in increased sleep]] (PMID 30636988)
- the compound affects social behavior (PMID 28220044)
- the compound deficiency results in decreased social behavior (PMID 27126842)
- the compound results in decreased social behavior (PMID 29750976)
- Pregnenolone inhibits the reaction [the compound affects social behavior] (PMID 28220044)
- [RELN affects the susceptibility to the compound] which results in decreased social behavior (PMID 33582152)
- the compound results in decreased superoxide dismutase activity, in Retina (PMID 31680560)
- the compound affects synaptic transmission, GABAergic, in Brain, Pyramidal Cells, GABAergic Neurons (PMID 32329240)
- SB 258585 inhibits the reaction [the compound affects synaptic transmission, GABAergic], in Brain, Pyramidal Cells, GABAergic Neurons (PMID 32329240)
- Sirolimus inhibits the reaction [the compound affects synaptic transmission, GABAergic], in Brain, Pyramidal Cells, GABAergic Neurons (PMID 32329240)
- the compound affects synaptic transmission, glutamatergic, in Brain, Pyramidal Cells, Neurons (PMID 32329240)
- SB 258585 inhibits the reaction [the compound affects synaptic transmission, glutamatergic], in Brain, Pyramidal Cells, Neurons (PMID 32329240)
- Sirolimus inhibits the reaction [the compound affects synaptic transmission, glutamatergic], in Brain, Pyramidal Cells, Neurons (PMID 32329240)
- the compound results in decreased T cell proliferation, in T-Lymphocytes (PMID 32942172)
- CNR1 protein affects the reaction [the compound results in decreased tear secretion], in Lacrimal Apparatus, Cholinergic Neurons, Axons (PMID 32852544)
- the compound results in decreased tear secretion, in Lacrimal Apparatus, Cholinergic Neurons, Axons (PMID 32852544)
- 1-(3,4-dihydro-6,7-dimethoxy-2(1H)-isoquinolinyl)-3,3-dimethyl-2-((4-pyridinylmethyl)amino)-1-butanone inhibits the reaction [the compound results in decreased temperature homeostasis], in Body Regions (PMID 26799708)
- the compound results in decreased temperature homeostasis, in Rectum (PMID 28087785)
- the compound results in decreased temperature homeostasis, in Body Regions (PMID 26361728, 26799708)
- HCRT gene mutant form inhibits the reaction [the compound results in decreased temperature homeostasis], in Body Regions (PMID 26799708)
- [DISC1 protein affects the susceptibility to the compound] which affects terminal bouton, in CA3 Region, Hippocampal, Pyramidal Cells, Presynaptic Terminals (PMID 30219209)
- the compound inhibits the reaction [Antigens results in increased T-helper 1 cell lineage commitment], in Knee, Lymph Nodes, T-Lymphocytes, Helper-Inducer (PMID 27038180)
- the compound affects visual behavior (PMID 31610187)
- the compound affects visual learning (PMID 28481360)
- the compound affects walking behavior, in Body Regions (PMID 27449567)
- the compound results in decreased walking behavior (PMID 35201352)
- the compound results in increased xenobiotic transport across blood-brain barrier, in Blood-Brain Barrier (PMID 28272498)
- [the compound results in increased xenobiotic transport across blood-brain barrier] which results in decreased abundance of Paliperidone Palmitate, in Brain (PMID 28272498)
- [the compound results in increased xenobiotic transport across blood-brain barrier] which results in decreased abundance of Risperidone, in Brain (PMID 28272498)
- [the compound results in increased xenobiotic transport across blood-brain barrier] which results in increased abundance of Paliperidone Palmitate, in Plasma (PMID 28272498)
- [the compound results in increased xenobiotic transport across blood-brain barrier] which results in increased abundance of Risperidone, in Plasma (PMID 28272498)

Compound: Dronabinol (MeSH D013759)
